Text mining of the figure suggests these Homo sapiens genes: RAP1GAP, RAP1B, CREBBP

Caption: Model based on Panther Pathway diagram (http://www.pantherdb.org). Venn diagram depicts color key for signaling components. Genes labeled yellow showed a sustained increase in Coc and W/D (cluster i), red genes increased in W/D only (cluster ii), and blue genes had decreased expression in both Coc and W/D (cluster v); overlap colors indicate contribution of > 1 cluster to signaling group. For example, GPCRs, which appear in all three clusters, are shown in magenta. Genes from Clusters i, ii, and v were used for this analysis. Abbreviations: Coc, Cocaine; W/D, Withdrawal.
Paper: Effects of Cocaine and Withdrawal on the Mouse Nucleus Accumbens Transcriptome. Jodi E. Eipper-Mains, et al. Genes Brain Behav. ;12(1):21-33. PMC3553295, F3
Pathway figure: Cocaine and Withdrawal on the Mouse Nucleus Accumbens Transcriptome
